1-Propanol
Mus musculus, Comparative Toxicogenomics Database, MeSH D000433

Effects on cell and tissue processes:
- [Rolipram results in decreased response to odorant] which results in decreased susceptibility to 1-Propanol (PMID 15922051)
